Malathion
Cherax destructor, Comparative Toxicogenomics Database, MeSH D008294

Effects on cell and tissue processes:
- [Malathion results in increased negative regulation of hydrolase activity] which results in decreased cholinesterase activity, in Nervous System (PMID 28554137)
- [[Malathion results in increased negative regulation of hydrolase activity] which results in decreased cholinesterase activity] which results in decreased hydrolysis of Acetylthiocholine, in Nervous System (PMID 28554137)
- [[Malathion results in increased negative regulation of hydrolase activity] which results in decreased cholinesterase activity] which results in decreased hydrolysis of Butyrylthiocholine, in Nervous System (PMID 28554137)
- [Malathion results in increased negative regulation of transferase activity] which results in decreased glutathione transferase activity, in Hepatopancreas (PMID 28554137)
- Malathion results in increased negative regulation of hydrolase activity, in Nervous System (PMID 28554137)
- Malathion results in increased negative regulation of P-type sodium:potassium-exchanging transporter activity, in Gills (PMID 28554137)
- Malathion results in increased negative regulation of transferase activity, in Hepatopancreas (PMID 28554137)
